# COX1 homodimer complex (Prostaglandin G/H synthase 1, PTGS1, UniProt P23219)

Organism: Homo sapiens
EC: 1.14.99.1

## Function
May play an important role in regulating or promoting cell proliferation in some normal and neoplastically transformed cells.

## Regulation
ERK1, ERK2 activates (+) COX1 homodimer complex
COX1 homodimer complex activates (+) Prostaglandin E2